Molybdopterin biosynthesis in Sulfurisphaera tokodaii (strain DSM 16993 / JCM 10545 / NBRC 100140 / 7) (Sulfolobus tokodaii)

Class: Cofactor biosynthesis

Member: Probable GTP 3',8-cyclase, gene moaA (STK_13830), UniProt Q971H1, EC 4.1.99.22
  GTP + AH2 + S-adenosyl-L-methionine = (8S)-3',8-cyclo-7,8-dihydroguanosine 5'-triphosphate + 5'-deoxyadenosine + L-methionine + A + H(+) [RHEA:49576]
  Cofactors: [4Fe-4S] cluster
  Evidence for the pathway: by sequence model
Member: Probable cyclic pyranopterin monophosphate synthase, gene moaC (STK_04720), UniProt Q975D5, EC 4.6.1.17
  (8S)-3',8-cyclo-7,8-dihydroguanosine 5'-triphosphate = cyclic pyranopterin phosphate + diphosphate [RHEA:49580]
  Evidence for the pathway: by sequence model
